Compound: 2,5-Dichloro-4'-biphenylol
KEGG compound C14193
Also called: 2',5'-Dichloro-(1,1'-biphenyl)-4-ol

## Properties
  Formula: C12H8Cl2O
  Exact mass: 237.9952
  Mol weight: 239.09

## Cross-references
  CAS: 53905-28-5
  PubChem: 7847003
  ChEBI: 34244
  NIKKAJI: J146.422A
